# SAXO2
Organism: Homo sapiens
Identifier: Q658L1
Protein name: Stabilizer of axonemal microtubules 2

Regulation collected from pathway and interaction resources:
AR (Androgen receptor) regulates transcription of SAXO2 [HTRIdb; PMID 20610535]
E2F4 (Transcription factor E2F4) regulates transcription of SAXO2 [HTRIdb; PMID 17531812]

Intercellular roles and location: intracellular